Organism: Homo sapiens

## Subunits
Caspase-8 (CASP8, UniProt Q14790), EC 3.4.22.61. Most upstream protease of the activation cascade of caspases responsible for the TNFRSF6/FAS mediated and TNFRSF1A induced cell death. Binding to the adapter molecule FADD recruits it to either receptor. The resulting aggregate called death-inducing signaling complex (DISC) performs CASP8 proteolytic activation. The active dimeric enzyme is then liberated from the DISC and free to activate downstream apoptotic proteases. Proteolytic fragments of the N-terminal propeptide (termed CAP3, CAP5 and CAP6) are likely retained in the DISC. Cleaves and activates CASP3, CASP4, CASP6, CASP7, CASP9 and CASP10. May participate in the GZMB apoptotic pathways. Cleaves ADPRT. Hydrolyzes the small-molecule substrate, Ac-Asp-Glu-Val-Asp-|-AMC. Likely target for the cowpox virus CRMA death inhibitory protein. Isoform 5, isoform 6, isoform 7 and isoform 8 lack the catalytic site and may interfere with the pro-apoptotic activity of the complex.
CASP8 and FADD-like apoptosis regulator (CFLAR, UniProt O15519). Apoptosis regulator protein which may function as a crucial link between cell survival and cell death pathways in mammalian cells. Acts as an inhibitor of TNFRSF6 mediated apoptosis. A proteolytic fragment (p43) is likely retained in the death-inducing signaling complex (DISC) thereby blocking further recruitment and processing of caspase-8 at the complex. Full length and shorter isoforms have been shown either to induce apoptosis or to reduce TNFRSF-triggered apoptosis. Lacks enzymatic (caspase) activity.
FAS-associated death domain protein (FADD, UniProt Q13158). Apoptotic adaptor molecule that recruits caspase-8 or caspase-10 to the activated Fas (CD95) or TNFR-1 receptors. The resulting aggregate called the death-inducing signaling complex (DISC) performs caspase-8 proteolytic activation. Active caspase-8 initiates the subsequent cascade of caspases mediating apoptosis. Involved in interferon-mediated antiviral immune response, playing a role in the positive regulation of interferon signaling.
Tumor necrosis factor receptor superfamily member 6 (FAS, UniProt P25445). Receptor for TNFSF6/FASLG. The adapter molecule FADD recruits caspase-8 to the activated receptor. The resulting death-inducing signaling complex (DISC) performs caspase-8 proteolytic activation which initiates the subsequent cascade of caspases (aspartate-specific cysteine proteases) mediating apoptosis. FAS-mediated apoptosis may have a role in the induction of peripheral tolerance, in the antigen-stimulated suicide of mature T-cells, or both. The secreted isoforms 2 to 6 block apoptosis (in vitro).

Enzyme or complex: Death induced signaling complex DISC (FAS, FADD, CASP8, CFLAR), membrane-associated, CD95L induced